Pathway figure: Emerging role of autophagy and mitophagy in tauopathies: From pathogenesis to translational implications in Alzheimer’s disease
Paper: The emerging role of autophagy and mitophagy in tauopathies: From pathogenesis to translational implications in Alzheimer’s disease. Xiaolan Liu, et al. Front Aging Neurosci. 2022;14:1022821. PMC9618726, F2

Caption: The crosstalk between tau and autophagy. (A) Macroautophagy, microautophagy, and chaperone-mediated autophagy are involved in tau degradation in neurons. (B) Tau protein can be secreted via the autophagy-based unconventional secretory pathway. (C) Pathological tau reduces its binding affinity to microtubules, thereby leading to microtubule depolymerization and the impairment of both the degradative lysosome transportation to axons and the retrograde transport of autophagosomes to lysosomes. (D) Tau accumulation disrupts autophagosome-lysosome fusion via inhibiting IST1 expression and disrupting ESCRT-III complex formation. (E) Post- translational modifications of tau regulate its degradation by autophagy. Hsc70, heat shock cognate 70; Lamp-2A, lysosome-associated membrane protein type 2A; ESCRT, the endosomal sorting complex required for transport; IST1, IST1 factor associated with ESCRT-III; e-MI, endocytic microautophagy; CMA, chaperone-mediated autophagy.
